Organism: Aeropyrum pernix (strain ATCC 700893 / DSM 11879 / JCM 9820 / NBRC 100138 / K1)

Sub-pathway: 5-aminolevulinate from L-glutamyl-tRNA(Glu)
Step 1 of 2: Glutamyl-tRNA reductase, gene hemA (APE_2296), UniProt Q9Y9J2, EC 1.2.1.70
  (S)-4-amino-5-oxopentanoate + tRNA(Glu) + NADP(+) = L-glutamyl-tRNA(Glu) + NADPH + H(+) [RHEA:12344]
  Evidence for the pathway: by sequence model
Step 2 of 2: Glutamate-1-semialdehyde 2,1-aminomutase, gene hemL (APE_2299.1), UniProt Q9Y9I9, EC 5.4.3.8
  (S)-4-amino-5-oxopentanoate = 5-aminolevulinate [RHEA:14265]
  Cofactors: pyridoxal 5'-phosphate
  Location: Cytoplasm

Sub-pathway: coproporphyrinogen-III from 5-aminolevulinate
Step 2 of 4: Probable porphobilinogen deaminase, gene hemC (APE_2298.1), UniProt Q9Y9J0, EC 2.5.1.61
  4 porphobilinogen + H2O = hydroxymethylbilane + 4 NH4(+) [RHEA:13185]
  Cofactors: dipyrromethane

Pathway: protoporphyrin-IX biosynthesis (porphyrin-containing compound metabolism) in Aeropyrum pernix (strain ATCC 700893 / DSM 11879 / JCM 9820 / NBRC 100138 / K1).
